unm_tw212e (ZFIN:ZDB-GENE-070117-577)
GO-CAM causal activity model. Organism: Danio rerio.

Annotated activities:
- ZDB-GENE-070117-577 acts causally upstream of or within heart contraction [mutant phenotype: PMID 9007249]